MNXR185338: aqualysin 1

Reaction: an ester of aromatic amino acids (MNXM16157) + H2O (WATER) = 2 Aromatic-Amino-Acids (MNXM491600)
Not balanced or not checked.
EC numbers: 3.4.21.111 (aqualysin 1)

The same reaction in each source database:
- ModelSEED rxn43733: H2O + Aromatic-amino-acid-esters = 2 Aromatic-Amino-Acids
